Reaction: S-adenosyl-L-homocysteine + H(+) + L-glutamate O(5)-methyl ester residue = S-adenosyl-L-methionine + L-glutamic acid residue
Mass and charge balanced.
Compounds:
- S-adenosyl-L-homocysteine (MNXM1102167; chebi:57856), C14H20N6O5S, charge 0, SMILES NC1=NC=NC2=C1N=CN2[C@@H]1O[C@H](CSCC[C@H]([NH3+])C(=O)[O-])[C@@H](O)[C@H]1O
- H(+) (MNXM1; mnx:PROTON), H, charge 1, SMILES [H+]
- L-glutamate O(5)-methyl ester residue (MNXM727787; chebi:82795), C6H9NO3*2, charge 0, SMILES [*]N[C@@H](CCC(=O)OC)C([*])=O
- S-adenosyl-L-methionine (MNXM1363767; chebi:59789), C15H23N6O5S, charge 1, SMILES C[S+](CC[C@H]([NH3+])C(=O)[O-])C[C@H]1O[C@@H](N2C=NC3=C2N=CN=C3N)[C@H](O)[C@@H]1O
- L-glutamic acid residue (MNXM59399; chebi:29972), C5H7NO3*2, charge 0, SMILES [*]N[C@@H](CCC(=O)O)C([*])=O

The same reaction in each source database:
- MetaCyc: S-adenosyl-L-methionine + a [protein]-alpha-L-glutamate => S-adenosyl-L-homocysteine + a [protein]-L-glutamate-O5-methyl-ester
- ModelSEED: S-Adenosyl-L-methionine + Protein-alpha-L-Glutamates = S-Adenosyl-homocysteine + protein-L-glutamate-O4-methyl-ester

Names: protein-glutamate O-methyltransferase
EC numbers: 2.1.1.80 (protein-glutamate O-methyltransferase)
Source identifiers: MetaCyc CHER-RXN, ModelSEED rxn45324
MetaNetX MNXR115765
